Organism: Bos taurus (Bovine)

Member: Molybdenum cofactor sulfurase, gene MOCOS, UniProt Q9N0E7, EC 2.8.1.9
  Mo-molybdopterin + L-cysteine + AH2 = thio-Mo-molybdopterin + L-alanine + A + H2O [RHEA:42636]
  Cofactors: pyridoxal 5'-phosphate
  Evidence for the pathway: by similarity
Member: Molybdenum cofactor biosynthesis protein 1, gene MOCS1, UniProt Q1JQD7, EC 4.1.99.22, 4.6.1.17
  GTP + AH2 + S-adenosyl-L-methionine = (8S)-3',8-cyclo-7,8-dihydroguanosine 5'-triphosphate + 5'-deoxyadenosine + L-methionine + A + H(+) [RHEA:49576]
  (8S)-3',8-cyclo-7,8-dihydroguanosine 5'-triphosphate = cyclic pyranopterin phosphate + diphosphate [RHEA:49580]
  Cofactors: [4Fe-4S] cluster
  Location: Cytoplasm, cytosol. [Isoform MOCS1A]: Mitochondrion matrix. [Isoform MOCS1B]: Mitochondrion matrix
Member: Molybdopterin synthase catalytic subunit, gene MOCS2, UniProt A4FUY7, EC 2.8.1.12
  2 [molybdopterin-synthase sulfur-carrier protein]-C-terminal-Gly-aminoethanethioate + cyclic pyranopterin phosphate + H2O => molybdopterin + 2 [molybdopterin-synthase sulfur-carrier protein]-C-terminal Gly-Gly + 2 H(+) [RHEA:26333]
  Location: Cytoplasm, cytosol. Nucleus
  Evidence for the pathway: by sequence model
Member: Adenylyltransferase and sulfurtransferase MOCS3, gene MOCS3, UniProt A1A4L8, EC 2.7.7.80, 2.8.1.11
  [molybdopterin-synthase sulfur-carrier protein]-C-terminal Gly-Gly + ATP + H(+) = [molybdopterin-synthase sulfur-carrier protein]-C-terminal Gly-Gly-AMP + diphosphate [RHEA:43616]
  [molybdopterin-synthase sulfur-carrier protein]-C-terminal Gly-Gly-AMP + S-sulfanyl-L-cysteinyl-[cysteine desulfurase] + AH2 = [molybdopterin-synthase sulfur-carrier protein]-C-terminal-Gly-aminoethanethioate + L-cysteinyl-[cysteine desulfurase] + A + AMP + 2 H(+) [RHEA:48612]
  Cofactors: Zn(2+)
  Location: Cytoplasm, cytosol
  Evidence for the pathway: by sequence model

Pathway: molybdopterin biosynthesis (cofactor biosynthesis) in Bos taurus (Bovine).
